MNXR185744: reaction in the MetaNetX namespace

Reaction: all-trans-neoxanthin (MNXM1371444) = Diadinoxanthin (MNXM50314) + H2O (WATER)
Mass and charge balanced.
Compounds:
- all-trans-neoxanthin (MNXM1371444; chebi:32446), C40H56O4, charge 0, SMILES C/C(C=C=C1C(C)(C)C[C@H](O)C[C@@]1(C)O)=C\C=C\C(C)=C\C=C\C=C(C)\C=C\C=C(C)\C=C\[C@@]12O[C@]1(C)C[C@@H](O)CC2(C)C
- Diadinoxanthin (MNXM50314; chebi:177613), C40H54O3, charge 0, SMILES CC1=C(C#C/C(C)=C/C=C/C(C)=C/C=C/C=C(C)/C=C/C=C(C)/C=C/[C@@]23O[C@]2(C)C[C@@H](O)CC3(C)C)C(C)(C)C[C@H](O)C1
- H2O (WATER; mnx:WATER), H2O, charge 0, SMILES [H]O[H]

The same reaction in each source database:
- MetaCyc RXN-19184: trans-neoxanthin => diadinoxanthin + H2O
- ModelSEED rxn44470: trans-neoxanthin = H2O + Diadinoxanthin
